Candidate Homo sapiens genes, from OCR of the figure and alias matching: CRBN, CXCR4, CXCL12, MTOR, IKZF3, IKZF1, BAX, BCL2, BTK, IGH, CD79A, LYN, SYK

Caption: Key molecular mechanisms/rationales for targeted agents in mantle cell lymphoma (MCL). In MCL, sustained activation of the B-cell receptor complex results in cellular growth and survival through multiple downstream signaling pathways. This figure shows the main signaling pathways and molecules involved in B cell receptor activation, such as Btk and NF-κB. Arrows point to downstream signaling molecules or their roles. White boxes indicate novel therapies that inhibit critical elements of this signaling pathway. Akt, protein kinase B; Bak, B-cell lymphoma-2 homologous antagonist killer; Bax, B-cell lymphoma-2–associated X protein; Bcl2, B-cell lymphoma protein-2; Btk, Bruton’s tyrosine kinase; CRBN, cereblon; DC, dendritic cell; IgH, immunoglobulin heavy chain; IL-2, interleukin-2; IKZF3, Aiolos; IZKF1, Ikaros; Lyn, Src-family kinase p53/56Lyn; mTOR, mammalian target of rapamycin; NF-κB, nuclear factor-κB; PI3K, phosphatidylinositol 3-kinase; PKCβ, protein kinase Cβ; PLCγ2, phospholipase Cγ2; Syk, spleen tyrosine kinase; Th, T-helper cell; Treg, T-regulatory cell
Paper: Continuous R-DA-EDOCH alternated with high-dose Ara-C induces deep remission and overcomes high-risk factors in young patients with newly diagnosed mantle cell lymphoma. Yi Wang, et al. Cancer Biol Med. 2025 Feb 15;22(2). PMC11899595, F1
Pathway figure: Key molecular mechanisms/rationales for targeted agents in mantle cell lymphoma (MCL)
